One subsystem of iRhto1108C (BioModels MODEL2408140001), a genome-scale metabolic model of an unnamed organism: 9 reactions and 3 genes.
The model assigns no subsystems; reactions are grouped by the KEGG pathway of their KEGG reaction, so a group may be only a fragment of its pathway.

1. phytoene desaturase (step 1: phytofluene forming), EC 1.3.99.30
   FAD + H+ + 15-cis-phytoene → FADH2 + all-trans-phytofluene  (cytoplasm)
   Genes: crtI_rt [rt0217]
   KEGG R09692

2. phytoene desaturase (step 2: zeta-carotene forming), EC 1.3.99.30
   FAD + H+ + all-trans-phytofluene → all-trans-zeta-carotene + FADH2  (cytoplasm)
   Genes: crtI_rt [rt0217]
   KEGG R04787

3. phytoene desaturase (step 3: neurosporene forming), EC 1.3.99.30
   all-trans-zeta-carotene + FAD + H+ → FADH2 + all-trans-neurosporene  (cytoplasm)
   Genes: crtI_rt [rt0217]
   KEGG R04798

4. phytoene desaturase (step 4: lycopene forming), EC 1.3.99.30
   FAD + H+ + all-trans-neurosporene → FADH2 + Lycopene  (cytoplasm)
   Genes: crtI_rt [rt0217]
   KEGG R04800

5. carotenoid beta-end group lyase (decyclizing), EC 5.5.1.19
   Lycopene ⇌ gamma-Carotene  (cytoplasm)
   Genes: crtYB_rt [rt0221]
   KEGG R05341

6. carotenoid beta-end group lyase (decyclizing), EC 5.5.1.19
   gamma-Carotene ⇌ beta-Carotene  (cytoplasm)
   Genes: crtYB_rt [rt0221]
   KEGG R03824

7. beta-carotene 3,3'-monooxygenase, step 1, EC 1.14.15.24
   beta-Carotene + 2 reduced ferredoxin + 2 H+ + oxygen → beta-cryptoxanthin + 2 oxidized ferredoxin + H2O  (cytoplasm)
   Genes: crtZ_rt [rt0220]
   KEGG R07558

8. beta-carotene 3,3'-monooxygenase, step 2, EC 1.14.15.24
   beta-cryptoxanthin + 2 reduced ferredoxin + 2 H+ + oxygen → 2 oxidized ferredoxin + H2O + Zeaxanthin  (cytoplasm)
   Genes: crtZ_rt [rt0220]
   KEGG R07559

9. phytoene desaturase (step 5: phytofluene forming), EC 1.3.99.30
   FAD + H+ + Lycopene → 3,4-Dehydrolycopene + FADH2  (cytoplasm)
   Genes: crtI_rt [rt0217]
   KEGG R07518

Subsystem: Carotenoid biosynthesis